Relations of Homo sapiens MOB1B in PhosphoSitePlus, through Pathway Commons

MOB1B has its phosphorylation controlled by STK3 [PMID 9545236, 11278283, 18212344, 18328708, 18669648, 18691976 and 30 more]; STK4 [PMID 9545236, 11278283, 18212344, 18328708, 18669648, 18691976 and 30 more].